MNXR119965: reaction in the MetaNetX namespace

Reaction: 3-aminotridec-2-en-4-one + H2O = tridecane-3,4-dione + NH4(+)
Mass and charge balanced.
Compounds:
- 3-aminotridec-2-en-4-one (MNXM147768; metacycM:CPD-17488), C13H26NO, charge 1, SMILES C/C=C(\[NH3+])C(=O)CCCCCCCCC
- H2O (WATER; mnx:WATER), H2O, charge 0, SMILES [H]O[H]
- tridecane-3,4-dione (MNXM148523; metacycM:CPD-17489), C13H24O2, charge 0, SMILES CCCCCCCCCC(=O)C(=O)CC
- NH4(+) (MNXM729302; chebi:28938), H4N, charge 1, SMILES [H][N+]([H])([H])[H]
EC numbers: 3.5.99; 3.5.99.-

The same reaction in each source database:
- MetaCyc RXN-16240: 3-aminotridec-2-en-4-one + H2O => tridecane-3,4-dione + ammonium
- ModelSEED rxn40521: H2O + H+ + 3-aminotridec-2-en-4-one = NH3 + DK-CAI-1
